Functional partners of RB1 protein through STRING database
Comparative modeling and docking studies of p16ink4/Cyclin D1/Rb pathway genes in lung cancer revealed functionally interactive residue of RB1 and its functional partner E2F1. Syeda Naqsh e Zahra, et al. Theor Biol Med Model. 2013;10:1-1. PMC3563505, F6

Text mining of the figure suggests these Homo sapiens genes: RBBP4, HDAC1, E2F3, TFDP1, E2F2, E2F1, RB1, CDK4, MDM2, CCND1, CDK2
